norswertianolin
Rattus norvegicus, Comparative Toxicogenomics Database, MeSH C056208

Norswertianolin results in increased expression of mRNA:
- Gclc, Hmox1 (PMID 30800665)

Norswertianolin results in increased expression of protein:
- Gclc, Hmox1 (PMID 30800665)
